Organism: Homo sapiens

Ligands in cell-cell communication lists:
1. Desert Hedgehog homolog (DHH): listed by Kirouac 2010
2. Indian Hedgehog homolog (IHH): listed by Kirouac 2010
3. Sonic Hedgehog homolog (SHH): listed by Kirouac 2010

Receptor: PTCH 1/2 / SMO